Left side:
- dTDP-2,3,6-trideoxy-3-C-methyl-4-O-methyl-3-nitroso-beta-L-arabino-hexopyranose [dTDP-2,3,6-trideoxy-3-C-methyl-4-O-methyl-3-nitroso-β-L-arabino-hexopyranose(2−)]: CHEBI:77142; formula C18H27N3O14P2, charge -2; SMILES CO[C@H]1[C@H](C)O[C@H](OP(=O)([O-])OP(=O)([O-])OC[C@H]2O[C@@H](n3cc(C)c(=O)[nH]c3=O)C[C@@H]2O)C[C@]1(C)N=O
- AH2 [hydrogen donor]: CHEBI:17499; formula H2R, charge 0; SMILES [H]*[H]
- O2 [dioxygen]: CHEBI:15379; formula O2, charge 0; SMILES O=O
Right side:
- dTDP-beta-L-evernitrose [dTDP-β-L-evernitrose(2−)]: CHEBI:77141; formula C18H27N3O15P2, charge -2; SMILES CO[C@H]1[C@H](C)O[C@H](OP(=O)([O-])OP(=O)([O-])OC[C@H]2O[C@@H](n3cc(C)c(=O)[nH]c3=O)C[C@@H]2O)C[C@]1(C)[N+](=O)[O-]
- A [hydrogen acceptor]: CHEBI:13193; formula R, charge 0; SMILES *
- H2O [water]: CHEBI:15377; formula H2O, charge 0; SMILES O
Reaction SMILES (left to right): CO[C@H]1[C@H](C)O[C@H](OP(=O)([O-])OP(=O)([O-])OC[C@H]2O[C@@H](N3C=C(C)C(=O)NC3=O)C[C@@H]2O)C[C@]1(C)N=O.[H]*[H].O=O>>CO[C@H]1[C@H](C)O[C@H](OP(=O)([O-])OP(=O)([O-])OC[C@H]2O[C@@H](N3C=C(C)C(=O)NC3=O)C[C@@H]2O)C[C@]1(C)[N+](=O)[O-].*.[H]O[H]
Status: approved, chemically balanced.

Literature: PMID:18983146, PMID:20866105

These participants make up RHEA:40567: dTDP-2,3,6-trideoxy-3-C-methyl-4-O-methyl-3-nitroso-beta-L-arabino-hexopyranose + AH2 + O2 = dTDP-beta-L-evernitrose + A + H2O
Cross-references: MetaCyc RXN-15231
